Organism: Mus musculus
Source: miRTarBase
Content: experimentally tested microRNA to target interactions; genes are those of the organism named

Weak evidence from HITS-CLIP聽, PMID 24038734 (4):
- Fem1a (fem 1 homolog a)
- Gnl1 (guanine nucleotide binding protein-like 1)
- Serpine1 (serine (or cysteine) peptidase inhibitor, clade E, member 1)
- Zfp106 (zinc finger protein 106)

microRNA: hsa-miR-134-5p
